Phenylpropanoid biosynthesis in Petroselinum crispum (Parsley) (Petroselinum hortense)

Class: Aromatic compound metabolism

Member: Caffeoyl-CoA O-methyltransferase, UniProt P28034, EC 2.1.1.104
  (E)-caffeoyl-CoA + S-adenosyl-L-methionine = (E)-feruloyl-CoA + S-adenosyl-L-homocysteine + H(+) [RHEA:16925]
  Cofactors: a divalent metal cation
  Function: Methylates caffeoyl-CoA to feruloyl-CoA and 5-hydroxyferuloyl-CoA to sinapoyl-CoA. Plays a role in the synthesis of feruloylated polysaccharides. Involved in the reinforcement of the plant cell wall. Also involved in the responding to wounding or pathogen challenge by the increased formation of cell wall-bound ferulic acid polymers.
